C11orf57: innate immunity interactions
Curated in InnateDB. Organism: Homo sapiens.

C11orf57 interacts with CREB1 (physical association; C11orf57 dna). chromatin immunoprecipitation array, lymphocyte, chronic myeloid leukemia cell line, PMID 18160048
LYL1 interacts with C11orf57 (physical association; C11orf57 dna). chromatin immunoprecipitation array, lymphocyte, chronic myeloid leukemia cell line, PMID 18160048